Possible Homo sapiens genes, matched automatically to the figure's text: TRG, TRB, TRD, TNFAIP3, CDA, IKBKG, TRA

Caption: The role of MALT1 in antigen receptor-stimulated activation of NF-κB pathway. The engagement of antigen receptors results in the activation of protein kinase C (PKCβ or PKCΘ), which leads to phosphorylation and a conformational change of the scaffold adaptor protein CARMA1. This change allows the formation of a signaling complex consisting of CARMA1, Bcl-10, and MALT1, and enables recruitment of TRAF6 and Nemo, leading to the stimulation of NF-κB and B cell and T cell activation.
Paper: Masking MALT1: the paracaspase's potential for cancer therapy. Domagoj Vucic, et al. J Exp Med. 2009 Oct 26;206(11):2309-2312. PMC2768848, Figure 1
Pathway figure: The role of MALT1 in antigen receptor-stimulated activation of NFKB pathway
